Pathway: isopentenyl diphosphate biosynthesis via DXP pathway
Organism: Cytophaga hutchinsonii (strain ATCC 33406 / DSM 1761 / CIP 103989 / NBRC 15051 / NCIMB 9469 / D465)

Class: Isoprenoid biosynthesis

Sub-pathway: isopentenyl diphosphate from 1-deoxy-D-xylulose 5-phosphate
Step 3 of 6: 4-diphosphocytidyl-2-C-methyl-D-erythritol kinase, gene ispE (CHU_1210), UniProt Q11VT3, EC 2.7.1.148
  4-CDP-2-C-methyl-D-erythritol + ATP = 4-CDP-2-C-methyl-D-erythritol 2-phosphate + ADP + H(+) [RHEA:18437]
  Function: Catalyzes the phosphorylation of the position 2 hydroxy group of 4-diphosphocytidyl-2C-methyl-D-erythritol.
  Evidence for the pathway: by sequence model
Step 4 of 6: 2-C-methyl-D-erythritol 2,4-cyclodiphosphate synthase, gene ispF (CHU_3180), UniProt Q11Q93, EC 4.6.1.12
  4-CDP-2-C-methyl-D-erythritol 2-phosphate = 2-C-methyl-D-erythritol 2,4-cyclic diphosphate + CMP [RHEA:23864]
  Cofactors: a divalent metal cation
  Evidence for the pathway: by sequence model
Step 6 of 6: 4-hydroxy-3-methylbut-2-enyl diphosphate reductase, gene ispH (CHU_0087), UniProt Q11YY5, EC 1.17.7.4
  isopentenyl diphosphate + 2 oxidized [2Fe-2S]-[ferredoxin] + H2O = (2E)-4-hydroxy-3-methylbut-2-enyl diphosphate + 2 reduced [2Fe-2S]-[ferredoxin] + 2 H(+) [RHEA:24488]
  dimethylallyl diphosphate + 2 oxidized [2Fe-2S]-[ferredoxin] + H2O = (2E)-4-hydroxy-3-methylbut-2-enyl diphosphate + 2 reduced [2Fe-2S]-[ferredoxin] + 2 H(+) [RHEA:24825]
  Cofactors: [4Fe-4S] cluster
  Evidence for the pathway: by sequence model
